thiol peroxidase (tpx, PA2532)

Organism: Pseudomonas aeruginosa PAO1
Location: Periplasmic
General function: response to stimulus, oxidation-reduction process, cellular response to hydrogen peroxide
Specific function: thioredoxin peroxidase activity, antioxidant activity, oxidoreductase activity, oxidoreductase activity, acting on peroxide as acceptor

Reactions:
Alkyl-Hydro-Peroxides => Alcohols + Water

Gene Ontology:
Function: thioredoxin peroxidase activity; antioxidant activity; oxidoreductase activity; oxidoreductase activity, acting on peroxide as acceptor
Process: response to stimulus; oxidation-reduction process; cellular response to hydrogen peroxide